Pathway figure: Model for Lis1 function in hair cell planar polarity
Paper: Lis1 mediates planar polarity of auditory hair cells through regulation of microtubule organization. Conor W. Sipe, et al. Development. 2013 Apr 15;140(8):1785-1795. PMC3621493, F9
Possible Homo sapiens genes, matched automatically to the figure's text: DVL2, ACTC1, ACTA2, ACTA1, PAFAH1B1, TIAM1, ACTG1, ACTB, ACTG2

Caption: Model for Lis1 function in hair cell planar polarity. (A) During mouse embryonic development, Lis1 regulates the organization of centriolar microtubules and their interactions with the nearby cell cortex. These interactions allow cortical translocation of microtubule-associated Tiam1, leading to local activation of Rac-PAK signaling. In turn, localized Rac-PAK activity serves as a polarity cue to position the basal body. The core PCP pathway spatially orients the cortical domain of Rac-PAK signaling. (B) In postnatal hair cells, Lis1 regulates both pericentriolar matrix organization and cortical dynein, which together allow generation of the pulling force on centriolar microtubules that is necessary to maintain centrosome positioning. The core PCP pathway may coordinate with cortical proteins to spatially regulate dynein activity.
